Pathway figure: The preparation process of crude Ecklonia cava flake (CEF) extracts
Paper: Crude Ecklonia cava Flake Extracts Attenuate Inflammation through the Regulation of TLR4 Signaling Pathway in LPS-Induced RAW264.7 Cells. Ji-Hyun Hwang, et al. Molecules. 2017 May;22(5):777. PMC6154687, F1
